Down Regulation, Gulcose-6-phosphate dehydrogenase
Key event 131, AOP-Wiki

Level of organisation: Cellular
Cell type: eukaryotic cell
Component: process gene expression (GO:0010467), object glucose-6-phosphate 1-dehydrogenase (PR:000007749), action decreased
Upstream events: Increase, Oxidative Stress

Part of:
- Oxidation of iron in hemoglobin leading to hematotoxicity (AOP 31, as key event)